Reaction: diphosphate (MNXM11) + Alpha-selinene (MNXM735790) = (2E,6E)-farnesyl diphosphate (MNXM1363833)
Mass and charge balanced.
Compounds:
- diphosphate (MNXM11; chebi:33019), HO7P2, charge -3, SMILES [H]OP(=O)([O-])OP(=O)([O-])[O-]
- Alpha-selinene (MNXM735790; seedM:cpd22365), C15H24, charge 0, SMILES C=C(C)C1CCC2(C)CCC=C(C)C2C1
- (2E,6E)-farnesyl diphosphate (MNXM1363833; chebi:175763), C15H25O7P2, charge -3, SMILES CC(C)=CCC/C(C)=C/CC/C(C)=C/COP(=O)([O-])OP(=O)([O-])[O-]

The same reaction in each source database:
- ModelSEED: Farnesyldiphosphate = PPi + H+ + Alpha-selinene

Names: RXN-8587.c
EC numbers: 4.2.3.-
Source identifiers: ModelSEED rxn25015
MetaNetX MNXR177262
